MNXR119960: reaction in the MetaNetX namespace

Reaction: 2-[hydroperoxy-(4-glucosyl-hydroxyphenyl)methyl]-6-hydroxy-1-benzofuran-3-one (MNXM147369) + a reduced two electron carrier (MNXM36) = 2-(6-oxo-1-oxaspiro[2.5]octa-4-glucosyl)-6-hydroxy-1-benzofuran-3-one (MNXM147712) + Acceptor (MNXM8975) + H2O (WATER)
Not balanced or not checked.
Compounds:
- 2-[hydroperoxy-(4-glucosyl-hydroxyphenyl)methyl]-6-hydroxy-1-benzofuran-3-one (MNXM147369; metacycM:CPD-17478), C21H22O11, charge 0, SMILES O=C1C2=CC=C(O)C=C2OC1C(OO)C1=CC=C(O[C@@H]2O[C@H](CO)[C@@H](O)[C@H](O)[C@H]2O)C=C1
- a reduced two electron carrier (MNXM36; metacycM:Donor-H2), H4*, charge 0, SMILES [H][*]([H])([H])[H]
- 2-(6-oxo-1-oxaspiro[2.5]octa-4-glucosyl)-6-hydroxy-1-benzofuran-3-one (MNXM147712; metacycM:CPD-17479), C21H22O10, charge 0, SMILES O=C1C2=CC=C(O)C=C2OC1C1OC12C=CC(O[C@@H]1O[C@H](CO)[C@@H](O)[C@H](O)[C@H]1O)C=C2
- Acceptor (MNXM8975; keggC:C00028)
- H2O (WATER; mnx:WATER), H2O, charge 0, SMILES [H]O[H]
EC numbers: 1.11.2

The same reaction in each source database:
- MetaCyc RXN-16235: 2-[hydroperoxy-(4-glucosyl-hydroxyphenyl)methyl]-6-hydroxy-1-benzofuran-3-one + a reduced two electron carrier => 2-(6-oxo-1-oxaspiro[2.5]octa-4-glucosyl)-6-hydroxy-1-benzofuran-3-one + H2O + an oxidized electron carrier
- ModelSEED rxn46289: Donor-H2 + 2-[hydroperoxy-(4-glucosyl-hydroxyphenyl)methyl]-6-hydroxy-1-benzofuran-3-one = H2O + Acceptor + 2-(6-oxo-1-oxaspiro[2.5]octa-4-glucosyl)-6-hydroxy-1-benzofuran-3-one
